Transport reactions in Scheffersomyces stipitis (part 2 of 2)
Subsystem of Caspeta2012 - Genome-scale metabolic network of Pichia stipitis (iSS884) (BioModels MODEL1507180022), a genome-scale metabolic model of Scheffersomyces stipitis. It holds 192 reactions and 85 genes.

- L-Glutamine_C5H10N2O3 [cytosol] <-> L-Glutamine_C5H10N2O3 [mitochondria]. L-glutamine mitochondrial permease, no gene assigned.
- H+_H [extracellular] + Glycine_C2H5NO2 [extracellular] <-> Glycine_C2H5NO2 [cytosol] + H+_H [cytosol]. Glycine permease, encoded by PICST_28502 or PICST_11039.
- Glycine_C2H5NO2 [cytosol] <-> Glycine_C2H5NO2 [mitochondria]. glycine mitochondrial permease, no gene assigned.
- H+_H [extracellular] + L-Histidine_C6H9N3O2 [extracellular] <-> L-Histidine_C6H9N3O2 [cytosol] + H+_H [cytosol]. L-Histidine permease, encoded by PICST_28502 or PICST_11039 or PICST_29107.
- H+_H [extracellular] + L-Isoleucine_C6H13NO2 [extracellular] <-> L-Isoleucine_C6H13NO2 [cytosol] + H+_H [cytosol]. L-Isoleucine permease, encoded by PICST_28502 or PICST_11039.
- L-Isoleucine_C6H13NO2 [cytosol] <-> L-Isoleucine_C6H13NO2 [mitochondria]. L-isoleucine mitochondrial permease, no gene assigned.
- H+_H [extracellular] + L-Leucine_C6H13NO2 [extracellular] <-> L-Leucine_C6H13NO2 [cytosol] + H+_H [cytosol]. L-Leucine permease, encoded by PICST_28502 or PICST_11039.
- H+_H [extracellular] + L-Ornithine_C5H12N2O2 [extracellular] <-> L-Ornithine_C5H12N2O2 [cytosol] + H+_H [cytosol]. L-Ornithine permease, encoded by PICST_28502 or PICST_11039.
- H+_H [extracellular] + L-Phenylalanine_C9H11NO2 [extracellular] <-> L-Phenylalanine_C9H11NO2 [cytosol] + H+_H [cytosol]. L-Phenylalanine permease, encoded by PICST_28502 or PICST_11039.
- H+_H [extracellular] + L-Serine_C3H7NO3 [extracellular] <-> L-Serine_C3H7NO3 [cytosol] + H+_H [cytosol]. L-Serine permease, encoded by PICST_28502 or PICST_11039.
- L-Serine_C3H7NO3 [cytosol] <-> L-Serine_C3H7NO3 [mitochondria]. L-Serine mitochondrial permease, no gene assigned.
- H+_H [extracellular] + L-Threonine_C4H9NO3 [extracellular] <-> L-Threonine_C4H9NO3 [cytosol] + H+_H [cytosol]. L-Threonine permease, encoded by PICST_28502 or PICST_11039.
- L-Threonine_C4H9NO3 [cytosol] <-> L-Threonine_C4H9NO3 [mitochondria]. L-threonine mitochondrial permease, no gene assigned.
- H+_H [extracellular] + L-Tryptophan_C11H12N2O2 [extracellular] <-> L-Tryptophan_C11H12N2O2 [cytosol] + H+_H [cytosol]. L-Tryptophan permease, encoded by PICST_28502 or PICST_11039.
- L-Tryptophan_C11H12N2O2 [cytosol] <-> L-Tryptophan_C11H12N2O2 [mitochondria]. L-tryptophan mitochondrial permease, no gene assigned.
- H+_H [extracellular] + L-Tyrosine_C9H11NO3 [extracellular] <-> L-Tyrosine_C9H11NO3 [cytosol] + H+_H [cytosol]. L-Tyrosine permease, encoded by PICST_28502 or PICST_11039.
- L-Tyrosine_C9H11NO3 [cytosol] <-> L-Tyrosine_C9H11NO3 [mitochondria]. L-tyrosine mitochondrial permease, no gene assigned.
- H+_H [extracellular] + L-Valine_C5H11NO2 [extracellular] <-> L-Valine_C5H11NO2 [cytosol] + H+_H [cytosol]. L-Valine permease, encoded by PICST_28502 or PICST_11039.
- L-Valine_C5H11NO2 [cytosol] <-> L-Valine_C5H11NO2 [mitochondria]. L-Valine mitochondrial permease, no gene assigned.
- alpha,alpha-Trehalose_C12H22O11 [extracellular] + H+_H [extracellular] -> H+_H [cytosol] + alpha,alpha-Trehalose_C12H22O11 [cytosol]. Threalose permease, no gene assigned.
- Acetate_C2H4O2 [extracellular] + H+_H [extracellular] <-> Acetate_C2H4O2 [cytosol]. Acetate permease, no gene assigned.
- Acetate_C2H4O2 [cytosol] <-> Acetate_C2H4O2 [mitochondria]. acetate mitochondrial membrane diffusion, no gene assigned.
- (R)-Lactate_C3H6O3 [cytosol] + 2 Ferricytochrome c_C42H44FeN8O8S2R4 [mitochondria] -> 2 H+_H [cytosol] + Pyruvate_C3H4O3 [cytosol] + 2 Ferrocytochrome c_C42H44FeN8O8S2R4 [mitochondria]. (S)-Lactate:ferricytochrome-c 2-oxidoreductase, encoded by PICST_53263 or PICST_80729.
- (S)-Lactate_C3H6O3 [cytosol] + 2 Ferricytochrome c_C42H44FeN8O8S2R4 [mitochondria] -> 2 H+_H [cytosol] + Pyruvate_C3H4O3 [cytosol] + 2 Ferrocytochrome c_C42H44FeN8O8S2R4 [mitochondria]. (S)-Lactate:ferricytochrome-c 2-oxidoreductase, encoded by PICST_53263 or PICST_80729 or PICST_52647.
- Palmitoyl-CoA_C37H66N7O17P3S [cytosol] + ATP_C10H16N5O13P3 [cytosol] -> Palmitoyl-CoA_C37H66N7O17P3S [peroxisome] + ADP_C10H15N5O10P2 [cytosol] + Orthophosphate_H3PO4 [cytosol]. peroxisomal transport of palmitoyl-CoA, encoded by PICST_30885 or PICST_82035.
- Stearoyl-CoA_C39H70N7O17P3S [cytosol] + ATP_C10H16N5O13P3 [cytosol] -> Stearoyl-CoA_C39H70N7O17P3S [peroxisome] + Orthophosphate_H3PO4 [peroxisome] + ADP_C10H15N5O10P2 [cytosol]. peroxisomal transport of octadecanoyl-CoA, encoded by PICST_30885 or PICST_82035.
- ATP_C10H16N5O13P3 [cytosol] + Tetradecanoyl-CoA_C35H62N7O17P3S [cytosol] -> Tetradecanoyl-CoA_C35H62N7O17P3S [peroxisome] + ADP_C10H15N5O10P2 [cytosol] + Orthophosphate_H3PO4 [cytosol]. peroxisomal transport of tatradecanoyl-CoA, encoded by PICST_30885 or PICST_82035.
- ATP_C10H16N5O13P3 [cytosol] + Dodecanoyl-CoA_C33H58N7O17P3S [cytosol] -> Dodecanoyl-CoA_C33H58N7O17P3S [peroxisome] + ADP_C10H15N5O10P2 [cytosol] + Orthophosphate_H3PO4 [cytosol]. peroxisomal transport of dodecanoyl-CoA, encoded by PICST_30885 or PICST_82035.
- Eicosanoyl-CoA_C41H74N7O17P3S [cytosol] + ATP_C10H16N5O13P3 [cytosol] -> Eicosanoyl-CoA_C41H74N7O17P3S [peroxisome] + ADP_C10H15N5O10P2 [cytosol] + Orthophosphate_H3PO4 [cytosol]. peroxisomal transport of eicosanoyl-CoA, encoded by PICST_30885 or PICST_82035.
- Docosanoyl-CoA_C43H78N7O17P3S [cytosol] + ATP_C10H16N5O13P3 [cytosol] -> Docosanoyl-CoA_C43H78N7O17P3S [peroxisome] + ADP_C10H15N5O10P2 [cytosol] + Orthophosphate_H3PO4 [cytosol]. peroxisomal transport of docosanoyl-CoA, encoded by PICST_30885 or PICST_82035.
- Tetracosanoyl-CoA_C45H82N7O17P3S [cytosol] + ATP_C10H16N5O13P3 [cytosol] -> Tetracosanoyl-CoA_C45H82N7O17P3S [peroxisome] + ADP_C10H15N5O10P2 [cytosol] + Orthophosphate_H3PO4 [cytosol]. peroxisomal transport of tetracosanoyl-CoA, encoded by PICST_30885 or PICST_82035.
- Hexacosanoyl-CoA [cytosol] + ATP_C10H16N5O13P3 [cytosol] -> Hexacosanoyl-CoA [peroxisome] + ADP_C10H15N5O10P2 [cytosol] + Orthophosphate_H3PO4 [cytosol]. peroxisomal transport of tatradecanoyl-CoA, encoded by PICST_30885 or PICST_82035.
- (9Z)-Octadecenoyl-CoA_C39H68N7O17P3S [cytosol] + ATP_C10H16N5O13P3 [cytosol] -> (9Z)-Octadecenoyl-CoA_C39H68N7O17P3S [peroxisome] + ADP_C10H15N5O10P2 [cytosol] + Orthophosphate_H3PO4 [cytosol]. peroxisomal transport of (9Z)-Octadecenoyl-CoA, encoded by PICST_30885 or PICST_82035.
- (9Z,12Z)-Octadecadienoyl-CoA_C39H66N7O17P3S [cytosol] + ATP_C10H16N5O13P3 [cytosol] -> (9Z,12Z)-Octadecadienoyl-CoA_C39H66N7O17P3S [peroxisome] + ADP_C10H15N5O10P2 [cytosol] + Orthophosphate_H3PO4 [cytosol]. peroxisomal transport of (9Z,12Z)-Octadecadienoyl-CoA, encoded by PICST_30885 or PICST_82035.
- (9Z,12Z,15Z)-Octadecatrienoyl-CoA_C39H64N7O17P3S [cytosol] + ATP_C10H16N5O13P3 [cytosol] -> (9Z,12Z,15Z)-Octadecatrienoyl-CoA_C39H64N7O17P3S [peroxisome] + ADP_C10H15N5O10P2 [cytosol] + Orthophosphate_H3PO4 [cytosol]. peroxisomal transport of (9Z,12Z,15Z)-Octadecatrienoyl-CoA, encoded by PICST_30885 or PICST_82035.
- H2O_H2O [mitochondria] <-> H2O_H2O [cytosol]. H2O mitochondrial membrane diffusion, no gene assigned.
- H2O_H2O [mitochondria] <-> H2O_H2O [cytosol]. Water mitochondrial permease, no gene assigned.
- H2O_H2O [peroxisome] <-> H2O_H2O [cytosol]. H2O peroxisomal transport, no gene assigned.
- H2O_H2O [cytosol] <-> H2O_H2O [extracellular]. H2O permease, no gene assigned.
- NAD+_C21H28N7O14P2 [cytosol] <-> NAD+_C21H28N7O14P2 [mitochondria]. Mitochondrial NAD+ transporter, involved in the transport of NAD+ into the mitochondria, encoded by PICST_45267 or PICST_28993.
- CO2_CO2 [mitochondria] <-> CO2_CO2 [cytosol]. CO2 mitochondrial membrane diffusion, no gene assigned.
- CO2_CO2 [cytosol] <-> CO2_CO2 [extracellular]. CO2 permease, no gene assigned.
- 2-Oxoglutarate_C5H6O5 [cytosol] + 2-Oxoadipate_C6H8O5 [mitochondria] <-> 2-Oxoadipate_C6H8O5 [cytosol] + 2-Oxoglutarate_C5H6O5 [mitochondria]. Exports 2-oxoadipate and 2-oxoglutarate from the mitochond, encoded by PICST_76093.
- H2S_H2S [cytosol] <-> H2S_H2S [mitochondria]. H2S mitochondrial membrane diffusion, no gene assigned.
- CoA_C21H36N7O16P3S [cytosol] <-> CoA_C21H36N7O16P3S [mitochondria]. Mitochondrial carrier protein involved in the accumulation of CoA in the mitochondrial matrix, encoded by PICST_29408.
- FMN_C17H21N4O9P [mitochondria] + FAD_C27H33N9O15P2 [cytosol] <-> FMN_C17H21N4O9P [cytosol] + FAD_C27H33N9O15P2 [mitochondria]. Protein required for transport of flavin adenine dinucleotide (FAD), encoded by PICST_57133.
- O-Acetyl-L-homoserine_C6H11NO4 [cytosol] <-> O-Acetyl-L-homoserine_C6H11NO4 [mitochondria]. O-acetyl-L-homoserine mitochondrial permease, no gene assigned.
- L-Homoserine_C4H9NO3 [mitochondria] <-> L-Homoserine_C4H9NO3 [cytosol]. L-homoserine mitochondrial permease, no gene assigned.
- Orotate_C5H4N2O4 [cytosol] <-> Orotate_C5H4N2O4 [mitochondria]. orotate mitochondrial permease, no gene assigned.
- Carbamoyl phosphate_CH4NO5P [cytosol] <-> Carbamoyl phosphate_CH4NO5P [mitochondria]. carbamoyl phosphate mitochondrial permease, no gene assigned.
- 2-Acetolactate_C5H8O4 [mitochondria] <-> 2-Acetolactate_C5H8O4 [cytosol]. 2-acetolactate mitochondrial permease, no gene assigned.
- Acetaldehyde_C2H4O [cytosol] <-> Acetaldehyde_C2H4O [mitochondria]. acetaldehyde mitochondrial membrane diffusion, no gene assigned.
- Acetoacetate_C4H6O3 [cytosol] <-> Acetoacetate_C4H6O3 [mitochondria]. acetoacetate mitochondrial membrane diffusion, no gene assigned.
- Acetoacetyl-CoA_C25H40N7O18P3S [mitochondria] -> Acetoacetyl-CoA_C25H40N7O18P3S [cytosol]. Acetoacetyl-CoA mitochondrial transport, no gene assigned.
- DNA [mitochondria] <-> DNA [cytosol]. DNA michondrial permease, no gene assigned.
- RNA [mitochondria] <-> RNA [cytosol]. RNA michondrial permease, no gene assigned.
- Homoisocitrate_C7H10O7 [mitochondria] <-> Homoisocitrate_C7H10O7 [cytosol]. Homoisocitrate mitochondrial transport, no gene assigned.
- Acetyl-CoA_C23H38N7O17P3S [mitochondria] <-> Acetyl-CoA_C23H38N7O17P3S [cytosol]. Acetyl-CoA mitochondrial permease, no gene assigned.
- dTTP_C10H17N2O14P3 [cytosol] <-> dTTP_C10H17N2O14P3 [mitochondria]. dTTP mitochondrial peremease, no gene assigned.
- (R)-2,3-Dihydroxy-3-methylpentanoate_C6H12O4 [mitochondria] <-> (R)-2,3-Dihydroxy-3-methylpentanoate_C6H12O4 [cytosol]. (R)-2,3-Dihydroxy-3-methylpentanoate mitochondrial transport, no gene assigned.
- Hydrogen sulfide_H2S [mitochondria] <-> Hydrogen sulfide_H2S [cytosol]. Hydrogen sulfide mitochondrial permease, no gene assigned.
- Protoporphyrinogen IX_C34H40N4O4 [cytosol] <-> Protoporphyrinogen IX_C34H40N4O4 [mitochondria]. Nicotinamine Mitochondrial permease, no gene assigned.
- all-trans-Hexaprenyl diphosphate_C30H52O7P2 [cytosol] <-> all-trans-Hexaprenyl diphosphate_C30H52O7P2 [mitochondria]. all-trans-Hexaprenyl diphosphate Mitochondrial permease, no gene assigned.
- 4-Hydroxybenzoate_C7H6O3 [cytosol] <-> 4-Hydroxybenzoate_C7H6O3 [mitochondria]. 4-Hydroxybenzoate Mitochondrial permease, no gene assigned.
- dATP_C10H16N5O12P3 [cytosol] <-> dATP_C10H16N5O12P3 [mitochondria]. dATP Mitochondrial permease, no gene assigned.
- dGTP_C10H16N5O13P3 [cytosol] <-> dGTP_C10H16N5O13P3 [mitochondria]. dGTP Mitochondrial permease, no gene assigned.
- dCTP_C9H16N3O13P3 [cytosol] <-> dCTP_C9H16N3O13P3 [mitochondria]. dCTP Mitochondrial permease, no gene assigned.
- Glutathione disulfide_C20H32N6O12S2 [cytosol] <-> Glutathione disulfide_C20H32N6O12S2 [mitochondria]. Glutathione disulfide Mitochondrial permease, no gene assigned.
- Nicotinamide_C6H6N2O [cytosol] <-> Nicotinamide_C6H6N2O [mitochondria]. Nicotinamine Mitochondrial permease, no gene assigned.
- Formaldehyde_CH2O [peroxisome] -> Formaldehyde_CH2O [cytosol]. Formaldehyde peroxisomal transport, no gene assigned.
- Diphosphate_P2H4O7 [peroxisome] <-> Diphosphate_P2H4O7 [cytosol]. Diphosphate peroxisomal transport, no gene assigned.
- 2-Oxoglutarate_C5H6O5 [cytosol] + (S)-Malate_C4H6O5 [peroxisome] <-> 2-Oxoglutarate_C5H6O5 [peroxisome] + (S)-Malate_C4H6O5 [cytosol]. (S)-Malate peroxisomal transport, no gene assigned.
- D-Xylulose 5-phosphate_C5H11O8P [cytosol] <-> D-Xylulose 5-phosphate_C5H11O8P [peroxisome]. D-Xylulose 5-phosphate peroxisomal transport, no gene assigned.
- D-Glyceraldehyde 3-phosphate_C3H7O6P [peroxisome] <-> D-Glyceraldehyde 3-phosphate_C3H7O6P [cytosol]. D-Glyceraldehyde 3-phosphate peroxisomal transport, no gene assigned.
- Crotonoyl-CoA_C25H40N7O17P3S [peroxisome] <-> Crotonoyl-CoA_C25H40N7O17P3S [cytosol]. Crotonoyl-CoA peroxisomal transport, no gene assigned.
- CoA_C21H36N7O16P3S [cytosol] <-> CoA_C21H36N7O16P3S [peroxisome]. CoA peroxisomal transport, no gene assigned.
- Biomass [cytosol] -> Biomass [extracellular]. Growth, no gene assigned.
- Nitrate_HNO3 [extracellular] -> Nitrate_HNO3 [cytosol]. nitrate permease, no gene assigned.
- Ethanol_C2H6O [extracellular] <-> Ethanol_C2H6O [cytosol]. Ethanol permease, no gene assigned.
- Ethanol_C2H6O [cytosol] <-> Ethanol_C2H6O [mitochondria]. ethanol mitochondrial membrane diffusion, no gene assigned.
- Cellobiose_C12H22O11 [extracellular] -> Cellobiose_C12H22O11 [cytosol]. Cellobiose permease, no gene assigned.
- (S)(+)-Allantoin_C4H6N4O3 [extracellular] -> (S)(+)-Allantoin_C4H6N4O3 [cytosol]. Allantoin permease, encoded by PICST_29740 or PICST_31034 or PICST_31639 or PICST_34027 or PICST_34542 or PICST_48474 or PICST_62778 or PICST_72069 or PICST_29740 or PICST_31639 or PICST_34027 or PICST_30685 or PICST_33169 or PICST_42384.
- Urea_CH4N2O [cytosol] <-> Urea_CH4N2O [extracellular]. Urea permease, encoded by PICST_55023.
- Nitrate_HNO3 [extracellular] -> Nitrate_HNO3 [cytosol]. nitrate permease, no gene assigned.
- NH3_NH3 [extracellular] -> NH3_NH3 [cytosol]. NH3 permease, no gene assigned.
- NH3_NH3 [cytosol] <-> NH3_NH3 [mitochondria]. NH3 mitochondrial membrane diffusion, no gene assigned.
- Oxygen_O2 [extracellular] -> Oxygen_O2 [cytosol]. O2 permease, no gene assigned.
- Oxygen_O2 [cytosol] <-> Oxygen_O2 [mitochondria]. Oxygen mitochondrial transport, no gene assigned.
- Oxygen_O2 [cytosol] <-> Oxygen_O2 [peroxisome]. Oxygen peroxisomal transport, no gene assigned.
- Sulfate_H2SO4 [extracellular] -> Sulfate_H2SO4 [cytosol]. Sulfate permease, encoded by PICST_85698 or PICST_80830.
- Biotin_C10H16N2O3S [extracellular] -> Biotin_C10H16N2O3S [cytosol]. biotin permease, no gene assigned.
- Sulfur_S [extracellular] -> Sulfur_S [cytosol]. sulfur permease, no gene assigned.
- Sulfur_S [cytosol] <-> Sulfur_S [mitochondria]. Sulfur mitochondrial transport, no gene assigned.
- (9Z)-Octadecenoic acid_C18H34O2 [extracellular] -> (9Z)-Octadecenoic acid_C18H34O2 [cytosol]. oleic acid permease, no gene assigned.
- Glycerol_C3H8O3 [extracellular] -> Glycerol_C3H8O3 [cytosol]. Glycerol permease, encoded by PICST_16856 or PICST_64024.
- D-Sorbitol_C6H14O6 [extracellular] -> D-Sorbitol_C6H14O6 [cytosol]. sorbitol permease, no gene assigned.
- Fe2+_Fe [extracellular] -> Fe2+_Fe [cytosol]. Fe2+ permease, no gene assigned.
- Fe2+_Fe [cytosol] <-> Fe2+_Fe [mitochondria]. Fe2+ mitochondrial transport, no gene assigned.
- Thiamine_C12H17N4OS [extracellular] -> Thiamine_C12H17N4OS [cytosol]. Thianmine permease, no gene assigned.
- Chitosan [extracellular] -> Chitosan [cytosol]. Chitosan permease, no gene assigned.
- Acyl-carrier protein_HSR [extracellular] -> Acyl-carrier protein_HSR [cytosol]. acp permease, no gene assigned.
- Acyl-carrier protein_HSR [cytosol] <-> Acyl-carrier protein_HSR [mitochondria]. Acyl-carrier protein mitochondrial transport, no gene assigned.
- Acyl-carrier protein_HSR [cytosol] -> Acyl-carrier protein_HSR [mitochondria]. Acyl-carrier protein mitochondrial transport, no gene assigned.
- Formate [extracellular] -> Formate_CH2O2 [cytosol]. Formate permease, no gene assigned.
- D-xylose [extracellular] -> D-Xylose [cytosol]. Xylose permease, encoded by PICST_16856.